carvacrol
Rhipicephalus microplus, Comparative Toxicogenomics Database, MeSH C073316

Interactions in context:
- carvacrol promotes the reaction [Tyramine results in increased activity of TYRR protein] (PMID 27986436)
